Carbamoyl phosphate degradation in Staphylococcus epidermidis (strain ATCC 35984 / DSM 28319 / BCRC 17069 / CCUG 31568 / BM 3577 / RP62A)

Class: Metabolic intermediate metabolism

Sub-pathway: CO(2) and NH(3) from carbamoyl phosphate
Step 1 of 1: Carbamate kinase, gene arcC (SERP2352), UniProt Q5HKJ3, EC 2.7.2.2
  hydrogencarbonate + NH4(+) + ATP = carbamoyl phosphate + ADP + H2O + H(+) [RHEA:10152]
  Location: Cytoplasm
